3-hydroxyglutaric acid
Gallus gallus, Comparative Toxicogenomics Database, MeSH C108959

Effects on cell and tissue processes:
- 3-hydroxyglutaric acid results in decreased cell population proliferation, in Embryo, Nonmammalian, Telencephalon, Neurons, Cells, Cultured (PMID 10759157)
- 3-hydroxyglutaric acid results in increased necrotic cell death, in Embryo, Nonmammalian, Telencephalon, Neurons, Cells, Cultured (PMID 10759157)
- Dizocilpine Maleate inhibits the reaction [3-hydroxyglutaric acid results in increased necrotic cell death], in Embryo, Nonmammalian, Telencephalon, Neurons, Cells, Cultured (PMID 10759157)
- GRIN2B protein affects the reaction [3-hydroxyglutaric acid results in increased necrotic cell death], in Embryo, Nonmammalian, Telencephalon, Neurons, Cells, Cultured (PMID 10759157)
- ifenprodil inhibits the reaction [3-hydroxyglutaric acid results in increased necrotic cell death], in Embryo, Nonmammalian, Telencephalon, Neurons, Cells, Cultured (PMID 10759157)
- selfotel inhibits the reaction [3-hydroxyglutaric acid results in increased necrotic cell death], in Embryo, Nonmammalian, Telencephalon, Neurons, Cells, Cultured (PMID 10759157)
